Curated chemical-gene interactions, Comparative Toxicogenomics Database
Organism: Homo sapiens

Interactions in context:
- the compound inhibits the reaction [SLC22A2 protein results in increased uptake of 4-(4-dimethylaminostyryl)-1-methylpyridinium] (PMID 21599003)

Compound: lysergol (MeSH C061884)
